E3 ubiquitin ligase: PCGF1 (polycomb group ring finger 1)
Species: Homo sapiens
Database: UbiBrowser, known E3 ligase substrates
Description: E3 family: RING

Substrates (1):
- H2AC11 (H2A clustered histone 11): PMID 22199232
